N-acetylmuramate degradation in Prochlorococcus marinus (strain MIT 9313)

Class: Amino-sugar metabolism

Member: N-acetylmuramic acid 6-phosphate etherase, gene murQ (PMT_0706), UniProt Q7V7N4, EC 4.2.1.126
  N-acetyl-D-muramate 6-phosphate + H2O = N-acetyl-D-glucosamine 6-phosphate + (R)-lactate [RHEA:26410]
  Evidence for the pathway: by sequence model
